Relations of Homo sapiens AKR1B1 in Recon X, through Pathway Commons
These relations were computed from reaction records, so a cited paper may support only one of the underlying steps.

AKR1B1 catalyses a step that follows the step catalysed by ADA [PMID 12009299, 12381379, 12669231, 15016824]; ADH1A [PMID 1537826, 2296157, 9823300, 12071861, 15987839]; ADH1B [PMID 1537826, 2296157, 9823300, 12071861, 15987839]; ADH1C [PMID 1537826, 2296157, 9823300, 12071861, 15987839]; ADH4 [PMID 1537826, 2296157, 9823300, 12071861, 15987839]; ADH5 [PMID 1537826, 2296157, 9823300, 12071861, 15987839]; ADH6 [PMID 1537826, 2296157, 9823300, 12071861, 15987839]; ADH7 [PMID 1537826, 2296157, 9823300, 12071861, 15987839]; ADHFE1 [PMID 1537826, 2296157, 9823300, 12071861, 15987839]; AKR1A1 [PMID 1537826, 9823300, 12071861]; AKR7A2 [PMID 1537826, 2296157, 9823300, 12071861, 15987839]; ALDH1A3 [PMID 5498429, 12009299, 12669231]; ALDH3A1 [PMID 5498429, 12009299, 12669231]; ALDH3B1 [PMID 5498429, 12009299, 12669231]; ALDH3B2 [PMID 5498429, 12009299, 12669231]; AMPD1 [PMID 1400401, 2345176, 12009299, 12669231]; AMPD2 [PMID 1400401, 2345176, 12009299, 12669231]; AMPD3 [PMID 1400401, 2345176, 12009299, 12669231]; AOC1 [PMID 2051998, 3111885, 8920635, 9119395, 9131641, 9653080 and 9 more]; AOC2 [PMID 1537826, 4156831, 8255365, 8920635, 9653080, 9924972 and 8 more]; AOC3 [PMID 1537826, 2051998, 3111885, 4156831, 7040832, 8255365 and 21 more]; APRT [PMID 6014, 20958, 1537826, 4383524, 4391087, 7107625 and 6 more]; ATIC [PMID 9378707, 11948179, 12009299, 12669231, 14966129]; CDA [PMID 7923172, 8001985, 8422236, 12009299, 12669231, 14744791 and 1 more]; CTH [PMID 6461656, 10727430, 12009299, 12669231, 15189131].
AKR1B1 catalyses a step that follows the step catalysed by CYP2E1 [PMID 1537826, 8627510, 8853285, 9823300, 12071861, 16037240]; DCTD [PMID 7642519, 7685356, 12009299, 12669231]; FTCD [PMID 12009299, 12669231, 14697341]; GANC [PMID 7018580, 9823300, 12071861, 12370436]; GBA1 [PMID 9823300, 12071861, 15982918]; GDA [PMID 10075721, 12009299, 12669231]; GMPS [PMID 12009299, 12669231]; GNE [PMID 4310599, 11278832, 12009299, 12669231]; GNPDA1 [PMID 9714720, 12009299, 12669231]; GNPDA2 [PMID 9714720, 12009299, 12669231]; GUK1 [PMID 12009299, 12669231]; HAL [PMID 8530107, 12009299, 12669231]; HIBCH [PMID 3888072, 12009299, 12669231]; HMBS [PMID 2875434, 12009299, 12669231]; HPRT1 [PMID 6014, 20958, 1537826, 3008106, 4383524, 4391087 and 10 more]; IDH1 [PMID 319948, 894284, 3003502, 4436326, 5114531, 12009299 and 1 more]; IDH2 [PMID 319948, 894284, 3003502, 4436326, 5114531, 12009299 and 1 more]; ITPA [PMID 11278832, 12009299, 12669231]; MAOA [PMID 4156831, 8255365, 8920635, 9653080, 9924972, 10389141 and 7 more]; MAOB [PMID 4156831, 8255365, 8920635, 9653080, 9924972, 10389141 and 7 more]; PDE10A [PMID 8786098, 8884271, 9210593, 9419816, 9624146, 9716380 and 12 more]; PDE11A [PMID 8786098, 8884271, 9210593, 9419816, 9624146, 9716380 and 12 more]; PDE1B [PMID 8786098, 8884271, 9210593, 9419816, 9624146, 9716380 and 12 more]; PDE1C [PMID 8786098, 8884271, 9210593, 9419816, 9624146, 9716380 and 12 more]; PDE3A [PMID 8786098, 8884271, 9210593, 9419816, 9624146, 9716380 and 12 more].
AKR1B1 catalyses a step that follows the step catalysed by PDE5A [PMID 8786098, 8884271, 9210593, 9419816, 9624146, 9716380 and 12 more]; PDE6A [PMID 8786098, 8884271, 9210593, 9419816, 9624146, 9716380 and 12 more]; PDE6B [PMID 8786098, 8884271, 9210593, 9419816, 9624146, 9716380 and 12 more]; PDE6C [PMID 8786098, 8884271, 9210593, 9419816, 9624146, 9716380 and 12 more]; PDE6D [PMID 8786098, 8884271, 9210593, 9419816, 9624146, 9716380 and 12 more]; PDE6G [PMID 8786098, 8884271, 9210593, 9419816, 9624146, 9716380 and 12 more]; PDE6H [PMID 8786098, 8884271, 9210593, 9419816, 9624146, 9716380 and 12 more]; PGGHG [PMID 9823300, 12071861]; PNPO [PMID 6380540, 12009299, 12669231]; PTGR3 [PMID 1537826, 2296157, 9823300, 12071861, 15987839]; PYGB [PMID 3346228, 9823300, 12071861]; PYGL [PMID 3346228, 9823300, 12071861]; PYGM [PMID 3346228, 9823300, 12071861]; RHBG [PMID 1417776, 8595899, 10444453, 11024028, 12009299, 12669231 and 3 more]; SDS [PMID 12009299, 12361482, 12669231]; SLC12A1 [PMID 7629105, 8640224, 10617769, 12009299, 12657561, 12669231 and 1 more]; SLC12A4 [PMID 8663127, 10187864, 10347194, 10600773, 12009299, 12657561 and 2 more]; SLC12A6 [PMID 8663127, 10187864, 10347194, 10600773, 12009299, 12657561 and 2 more]; SLC12A7 [PMID 8663127, 10187864, 10347194, 10600773, 12009299, 12657561 and 2 more]; SLC24A2 [PMID 9478004, 10484410, 10662833, 11294880, 12009299, 12379639 and 2 more]; SLC2A1 [PMID 1420136, 1701966, 1756912, 1918382, 2112546, 2182619 and 56 more]; SLC2A10 [PMID 1420136, 1701966, 1756912, 1918382, 2112546, 2182619 and 55 more]; SLC2A11 [PMID 1701966, 2182619, 2656669, 3103217, 3170580, 3399500 and 25 more]; SLC2A12 [PMID 1420136, 1701966, 1756912, 1918382, 2112546, 2182619 and 54 more]; SLC2A14 [PMID 1420136, 1701966, 1756912, 1918382, 2112546, 2182619 and 54 more].
AKR1B1 catalyses a step that follows the step catalysed by SLC2A2 [PMID 1420136, 1701966, 1756912, 1918382, 2112546, 2182619 and 55 more]; SLC2A3 [PMID 1420136, 1701966, 1756912, 1918382, 2112546, 2182619 and 55 more]; SLC2A4 [PMID 1420136, 1701966, 1756912, 1918382, 2112546, 2182619 and 54 more]; SLC2A6 [PMID 1420136, 1701966, 1756912, 1918382, 2112546, 2182619 and 54 more]; SLC2A7 [PMID 1701966, 2182619, 2656669, 3103217, 3170580, 3399500 and 25 more]; SLC2A8 [PMID 1420136, 1701966, 1756912, 1918382, 2112546, 2182619 and 55 more]; SLC2A9 [PMID 1701966, 2182619, 2656669, 3103217, 3170580, 3399500 and 25 more]; SLC5A1 [PMID 1415574, 1420136, 2112546, 2490366, 8063771, 8281941 and 17 more]; SLC5A10 [PMID 1372904, 1415574, 7537337, 7789985, 8282810, 9823300 and 5 more]; SLC5A12 [PMID 1372904, 1415574, 7537337, 7789985, 8282810, 9823300 and 5 more]; SLC5A2 [PMID 1372904, 1415574, 1420136, 2112546, 7537337, 7789985 and 16 more]; SLC5A3 [PMID 1372904, 1415574, 7537337, 7789985, 8282810, 9823300 and 5 more]; SLC5A9 [PMID 1372904, 1415574, 1420136, 2112546, 7537337, 7789985 and 17 more]; SLC9A1 [PMID 2536298, 2581505, 7631746, 8199403, 8595899, 10444453 and 3 more]; SLC9A2 [PMID 2536298, 2581505, 7631746, 8199403, 8595899, 10444453 and 3 more]; SLC9A3 [PMID 2536298, 2581505, 7631746, 8199403, 8595899, 10444453 and 3 more].
AKR1B1 catalyses a step that precedes the step catalysed by ADH1A [PMID 1537826, 2296157, 9823300, 12071861, 15987839]; ADH1B [PMID 1537826, 2296157, 9823300, 12071861, 15987839]; ADH1C [PMID 1537826, 2296157, 9823300, 12071861, 15987839]; ADH4 [PMID 1537826, 2296157, 9823300, 12071861, 15987839]; ADH5 [PMID 1537826, 2296157, 9823300, 12071861, 15987839]; ADH6 [PMID 1537826, 2296157, 9823300, 12071861, 15987839]; ADH7 [PMID 1537826, 2296157, 9823300, 12071861, 15987839]; ADHFE1 [PMID 1537826, 2296157, 9823300, 12071861, 15987839]; ADSS2 [PMID 1592113, 12009299, 12669231]; AKR1A1 [PMID 1537826, 9823300, 12071861, 18276838, 37257577]; AKR7A2 [PMID 1537826, 9823300, 12071861]; ATIC [PMID 9378707, 11948179, 12009299, 12669231, 14966129]; CTPS1 [PMID 12009299, 12669231]; DCTD [PMID 7642519, 7685356, 12009299, 12669231]; GALK1 [PMID 4371022, 12704219]; GLUL [PMID 12009299, 12669231]; GUK1 [PMID 12009299, 12669231]; HIBCH [PMID 3888072, 12009299, 12669231]; IMPDH1 [PMID 12009299, 12669231, 16464785]; IMPDH2 [PMID 12009299, 12669231, 16464785]; LGSN [PMID 12009299, 12669231]; NT5C2 [PMID 8450671, 11133996, 12009299, 12669231]; PNPO [PMID 6380540, 12009299, 12669231]; PTGR3 [PMID 1537826, 2296157, 9823300, 12071861, 15987839]; RHBG [PMID 1417776, 8595899, 10444453, 11024028, 12009299, 12669231 and 3 more].
AKR1B1 catalyses a step that precedes the step catalysed by SLC12A1 [PMID 7629105, 8640224, 10617769, 12009299, 12657561, 12669231 and 1 more]; SLC12A4 [PMID 8663127, 10187864, 10347194, 10600773, 12009299, 12657561 and 2 more]; SLC12A6 [PMID 8663127, 10187864, 10347194, 10600773, 12009299, 12657561 and 2 more]; SLC12A7 [PMID 8663127, 10187864, 10347194, 10600773, 12009299, 12657561 and 2 more]; SLC24A2 [PMID 9478004, 10484410, 10662833, 11294880, 12009299, 12379639 and 2 more]; SLC2A1 [PMID 1701966, 2182619, 3103217, 3170580, 3399500, 3839598 and 13 more]; SLC2A10 [PMID 1701966, 2182619, 3103217, 3170580, 3399500, 3839598 and 13 more]; SLC2A2 [PMID 1701966, 2182619, 3103217, 3170580, 3399500, 3839598 and 13 more]; SLC2A3 [PMID 1701966, 2182619, 3103217, 3170580, 3399500, 3839598 and 13 more]; SLC2A8 [PMID 1701966, 2182619, 3103217, 3170580, 3399500, 3839598 and 13 more]; SLC5A1 [PMID 2490366, 8063771, 11024018, 11034615, 12704219, 12748858]; SLC5A9 [PMID 12704219, 12748858, 15607332]; SLC9A1 [PMID 2536298, 2581505, 7631746, 8199403, 8595899, 10444453 and 3 more]; SLC9A2 [PMID 2536298, 2581505, 7631746, 8199403, 8595899, 10444453 and 3 more]; SLC9A3 [PMID 2536298, 2581505, 7631746, 8199403, 8595899, 10444453 and 3 more]; SORD [PMID 1420136, 2112546, 2691249, 6870831, 8281941, 9823300 and 10 more].
AKR1B1 controls consumption of (R)-lactaldehyde [PMID 1537826, 9823300, 12071861]; D-galactopyranose [PMID 12704219]; D-glucopyranose [PMID 9823300, 12071861]; IMP(2-) [PMID 12009299, 12669231]; L-arabinose [PMID 9823300, 12071861, 12359133, 15234337]; ammonium [PMID 12009299, 12669231]; galactitol [PMID 12704219]; guanosine 5'-monophosphate(2-) [PMID 12009299, 12669231]; hydroxyacetone [PMID 1537826, 9823300, 12071861]; methylglyoxal [PMID 1537826, 9823300, 10510318, 12071861].
AKR1B1 controls production of (R)-propane-1,2-diol [PMID 1537826, 9823300, 12071861]; (S)-propane-1,2-diol [PMID 1537826, 9823300, 12071861]; D-galactopyranose [PMID 12704219]; D-glucitol [PMID 1420136, 2112546, 8281941, 9823300, 12071861, 14401390 and 4 more]; IMP(2-) [PMID 12009299, 12669231]; L-arabinitol [PMID 9823300, 12071861, 12359133, 15234337]; ammonium [PMID 12009299, 12669231]; galactitol [PMID 12704219]; guanosine 5'-monophosphate(2-) [PMID 12009299, 12669231]; hydroxyacetone [PMID 1537826, 9823300, 12071861].